Pathway figure: Schematic model was proposed to describe the promotion of cardiac differentiation of BASCs by CNTs through the B1 integrin-dependent TGFB1 signaling pathway.Notes: CNTs activated B1-integrin residing in the cytomembrane to release the active TGFB1
Paper: Carbon nanotube-based substrates promote cardiogenesis in brown adipose-derived stem cells via β1-integrin-dependent TGF-β1 signaling pathway. Hongyu Sun, et al. Int J Nanomedicine. 2016;11:4381-4395. PMC5019277, F8
Possible Mus musculus genes, matched automatically to the figure's text: Tbr1, te, Smad2, Smad3, Smad4

Caption: A schematic model was proposed to describe the promotion of cardiac differentiation of BASCs by CNTs through the β1 integrin-dependent TGF-β1 signaling pathway.Notes: CNTs activated β1-integrin residing in the cytomembrane to release the active TGF-β1. Consequently, TGF-β1 mediates the activation of p-Smad2, which further stimulates the cardiac-specific transcription factors, and ultimately contributes to the facilitative effect of CNTs on BASC cardiogenesis.Abbreviations: CNT, carbon nanotube; Col, collagen; BASCs, brown adipose-derived stem cells.
